Clonal Expansion/Cell Proliferation, to form Altered Hepatic Foci (AHF) leads to Tumorigenesis, Hepatocellular carcinoma
Key event relationship 550, AOP-Wiki
Upstream event: Clonal Expansion/Cell Proliferation, to form Altered Hepatic Foci (AHF)
Downstream event: Tumorigenesis, Hepatocellular carcinoma

Part of:
- AFB1: Mutagenic Mode-of-Action leading to Hepatocellular Carcinoma (HCC) (AOP 46)

Description:
While there is no direct evidence addressing how AFB1 exposure affects cellular proliferation and the clonal expansion of mutant cells to ultimately form HCC, there are multiple biological processes that are generally involved in tumor development. These are discussed in a previous section and include effects on apoptosis, inflammation, the development of a tumor microenvironment, interference with the anti-oxidant response, and likely others.

Biological plausibility:
Chemoprevention studies, reviewed in another section of this AOP, suggest a strong relationship between altered hepatic foci (AHF) and HCC tumor formation (Olden and Vulimiri, 2014; Liby et al., 2008; Yates et al., 2007; Kensler et al., 2004). For example, Johnson et al. (2014) observed background levels of AHF along with a complete absence of tumors in rats treated with a triterpenoid chemoprotectant CDDO-Im, despite maintaining a significant burden of AFB1-induced adducts. Cell proliferation appears to be six- to seven-fold greater in AHF than in surrounding liver parenchyma (Dragan et al., 1994). In tree shrews, the apoptosis-related genes p53, bcl-2, bax and survivin were expressed to a much greater extent at 30 and 60 weeks in rats treated with AFB1 than in control rats (Duan et al., 2005). However, the measurements were made from liver biopsies, and whether the increased expression was associated with foci is not known.
The Nrf2-Keap1 pathway activated by chemoprotectants appears to be a large factor in preventing hepatocellular carcinoma (HCC). Hence, the oxidative environment and resulting cellular stress that are the targets of this pathway likely contribute to tumor development from AHF.

Empirical evidence:
A large number of initiation-promotion studies have been conducted in rats, and it is clear from these that AHF occur earlier in time than liver tumors, establishing the expected temporal sequence (Pitot et al., 1990a, 1990b, 1991; Dragan et al., 1995; Grasl-Kraupp et al. 1997).

Uncertainties and inconsistencies:
A seemingly strong relationship exists between AHF and tumors; AHF have been considered as pre-neoplastic lesions for a number of years (Bannasch et al., 1986; Ikeda et al., 2004; Ribback et al., 2013).

Quantitative understanding:
One might obtain a quantitative understanding of this linkage from studies with AFB1 that reported both AHF in terms of volume fraction of the liver and HCC tumor incidence. However, no such data were identified. Most initiation-promotion studies used a highly artificial system with chemical initiation with an alkylating agent and promotion with phenobarbital, TCDD, or some other compound, coupled with partial hepatectomy to further stimulate rapid cell proliferation (Xu et al., 1990a, 1990b). Chemoprotection studies such as Johnson et al. (2014) indicate that a strong relationship likely exists between AHF and tumors, but insufficient data exist for quantification or definitive dose-response determination.

Taxonomic applicability:
AHF have been observed essentially universally in AFB1-treated mammals, birds, and fish examined (Pottenger et al., 2014; Kensler et al., 2011; Kimura et al., 2004; Cullen et al., 1900; Kirby et al., 1990).

References:
1. Olden K, Vulimiri SV (2014) Laboratory to community: chemoprevention is the answer. Cancer Prev Res (Phila) 7: 648-652.
2. Liby K, Yore MM, Roebuck BD, Baumgartner KJ, Honda T, et al (2008) A novel acetylenic tricyclic bis-(cyano enone) potently induces phase 2 cytoprotective pathways and blocks liver carcinogenesis induced by aflatoxin. Cancer Res 68: 6727-6733.
3. Yates MS, Tauchi M, Katsuoka F, Flanders KC, Liby KT, et al (2007) Pharmacodynamic characterization of chemopreventive triterpenoids as exceptionally potent inducers of Nrf2-regulated genes. Mol Cancer Ther 6: 154-162.
4. Yates MS, Kensler TW (2007) Keap1 eye on the target: chemoprevention of liver cancer. Acta Pharmacol Sin 28: 1331-1342.
5. Kensler TW, Egner PA, Wang JB, Zhu YR, Zhang BC, et al (2004) Chemoprevention of hepatocellular carcinoma in aflatoxin endemic areas. Gastroenterology 127: S310-S318.
6. Johnson NM, Egner PA, Baxter VK, Sporn MB, Wible RS, et al (2014) Complete protection against aflatoxin B1-induced liver cancer with triterpenoid: DNA adduct dosimetry, molecular signature and genotoxicity threshold. Cancer Prev Res (Phila) .
7. Dragan YP, Hully J, Crow R, Mass M, Pitot HC (1994) Incorporation of bromodeoxyuridine in glutathione S-transferase-positive hepatocytes during rat multistage hepatocarcinogenesis. Carcinogenesis 15: 1939-1947.
8. Duan XX, Ou JS, Li Y, Su JJ, Ou C, et al (2005) Dynamic expression of apoptosis-related genes during development of laboratory hepatocellular carcinoma and its relation to apoptosis. World J Gastroenterol 11: 4740-4744.
9. Pitot HC, Dragan Y, Sargent L, Xu YH (1991) Biochemical markers associated with the stages of promotion and progression during hepatocarcinogenesis in the rat. Environ Health Perspect 93: 181-189.
10. Pitot HC, Dragan Y, Xu YH, Pyron M, Laufer C, Rizvi T (1990) Role of altered hepatic foci in the stages of carcinogenesis. Prog Clin Biol Res 340D: 81-95.
11. Pitot HC (1990) Altered hepatic foci: their role in murine hepatocarcinogenesis. Annu Rev Pharmacol Toxicol 30: 465-500.
12. Grasl-Kraupp B, Ruttkay-Nedecky B, Müllauer L, Taper H, Huber W, et al (1997) Inherent increase of apoptosis in liver tumors: implications for carcinogenesis and tumor regression. Hepatology 25: 906-912.
13. Dragan Y, Teeguarden J, Campbell H, Hsia S, Pitot H (1995) The quantitation of altered hepatic foci during multistage hepatocarcinogenesis in the rat: transforming growth factor alpha expression as a marker for the stage of progression. Cancer Lett 93: 73-83.
14. Bannasch P, Benner U, Enzmann H, Hacker HJ (1985) Tigroid cell foci and neoplastic nodules in the liver of rats treated with a single dose of aflatoxin B1. Carcinogenesis 6: 1641-1648.
15. Ikeda H, Nishi S, Sakai M (2004) Transcription factor Nrf2/MafK regulates rat placental glutathione S-transferase gene during hepatocarcinogenesis. Biochem J 380: 515-521.
16. Ribback S, Calvisi DF, Cigliano A, Sailer V, Peters M, et al (2013) Molecular and metabolic changes in human liver clear cell foci resemble the alterations occurring in rat hepatocarcinogenesis. J Hepatol 58: 1147-1156.
17. Xu YH, Campbell HA, Sattler GL, Hendrich S, Maronpot R, et al (1990) Quantitative stereological analysis of the effects of age and sex on multistage hepatocarcinogenesis in the rat by use of four cytochemical markers. Cancer Res 50: 472-479.
18. Xu YH, Maronpot R, Pitot HC (1990) Quantitative stereologic study of the effects of varying the time between initiation and promotion on four histochemical markers in rat liver during hepatocarcinogenesis. Carcinogenesis 11: 267-272.
19. Pottenger LH, Andrews LS, Bachman AN, Boogaard PJ, Cadet J, et al (2014) An organizational approach for the assessment of DNA adduct data in risk assessment: case studies for aflatoxin B1, tamoxifen and vinyl chloride. Crit Rev Toxicol 44: 348-391.
20. Kensler TW, Roebuck BD, Wogan GN, Groopman JD (2011) Aflatoxin: a 50-year odyssey of mechanistic and translational toxicology. Toxicol Sci 120 Suppl 1: S28-S48.
21. Kimura M, Lehmann K, Gopalan-Kriczky P, Lotlikar PD (2004) Effect of diet on aflatoxin B1-DNA binding and aflatoxin B1-induced glutathione S-transferase placental form positive hepatic foci in the rat. Exp Mol Med 36: 351-357.
22. Cullen JM, Marion PL, Sherman GJ, Hong X, Newbold JE (1990) Hepatic neoplasms in aflatoxin B1-treated, congenital duck hepatitis B virus-infected, and virus-free pekin ducks. Cancer Res 50: 4072-4080.
23. Kirby GM, Stalker M, Metcalfe C, Kocal T, Ferguson H, Hayes MA (1990) Expression of immunoreactive glutathione S-transferases in hepatic neoplasms induced by aflatoxin B1 or 1,2-dimethylbenzanthracene in rainbow trout (Oncorhynchus mykiss). Carcinogenesis 11: 2255-2257.